Adaptation of Group A Streptococcus to Human Amniotic Fluid
Adaptation of Group A Streptococcus to Human Amniotic Fluid. Izabela Sitkiewicz, et al. PLoS One. 2010;5(3):e9785. PMC2843714, Figure 4

Both GAS and GBS exhibit similar changes in the expression of genes encoding enzymes involved in nucleotide biosynthesis. Changes in transcription of GBS genes from , changes in transcription of GAS genes, this work. Light green: genes down regulated 2 to 5 fold upon contact with AF; dark green: above 5 fold. Light orange: genes up regulated 2 to 5 fold upon contact with AF; dark orange: above 5 fold. R5P, ribose 5-phosphate; PRPP, phosphoribosylpyrophosphate; PRA, 5-phospho-b-D-ribosylamine; GAR, 5′-phosphoribosylglycinamide; FGAR, 5′-phosphoribosyl-N-formylglycinamide; FGAM, 5′-phosphoribosyl-N-formylglycinamidine; AIR, 5′-phosphoribosyl-5-aminoimidazole; NCAIR, 5′-phosphoribosyl-5-carboxyaminoimidazole; CAIR, 5′-phosphoribosyl-5-aminoimidazole-4-carboxylate; SAICAR, 5′-phosphoribosyl-4-(N-succino-carboxamide)-5-aminoimidazole; AICAR, 5′-phosphoribosyl-4-carboximide-5-aminoimidazole ribonucleotide; FAICAR, 5′-phosphoribosyl-4-carboximide-5-formaminoimidazole; IMP, inosine 5′-monophosphate; XMP, xanthosine monophosphate; GMP, guanosine monophosphate; GTP, guanosine triphosphate; sAMP, adenylosuccinate; AMP, adenosine monophosphate; ATP, adenosine triphosphate.

Automatic matches of the figure's words to Homo sapiens gene names (unchecked): ARC, S100A6, MATN1, PURB, CD226, MFAP1, ADK, SULT1E1, CXCL9, EMP2, GJA1, WDTC1, BRAP, PURA, PHGDH, OMP, CUX1, SAFB, TNIP1, UPP1, BCR, PFAS, NT5C2, ATIC
